Reaction: glycine (MNXM29) + 5,10-Methylenetetrahydropteroyl octa-L-glutamate (MNXM819767) + H2O (WATER) = L-serine (MNXM737787) + Tetrahydropteroyl octa-L-glutamate (MNXM819766)
Mass and charge balanced.

The same reaction in each source database:
- SABIO-RK: L-Serine + Tetrahydropteroyl octa-L-glutamate = H2O + Glycine + 5,10-Methylenetetrahydropteroyl octa-L-glutamate

Names: glycine hydroxymethyltransferase
EC numbers: 2.1.2.1 (glycine hydroxymethyltransferase)
Source identifiers: SABIO-RK 15036
MetaNetX MNXR172821
